1H-benzotriazole-5-carboxylic acid
Homo sapiens, Comparative Toxicogenomics Database, MeSH C062152

Interactions in context:
- 1H-benzotriazole-5-carboxylic acid analog binds to and results in increased activity of HCAR3 protein (PMID 20380810)
